MNXR118662: reaction in the MetaNetX namespace

Reaction: a [chaperone-ADP]-[disordered-form scaffold protein] complex + ATP = a [disordered-form [Fe-S] cluster scaffold protein] + an [Fe-S cluster biosynthesis chaperone]-ATP + ADP
Not balanced or not checked.
Compounds:
- a [chaperone-ADP]-[disordered-form scaffold protein] complex (MNXM147923; metacycM:Chap-ADP-apo-SP-Complex)
- ATP (MNXM3; chebi:30616), C10H12N5O13P3, charge -4, SMILES NC1=NC=NC2=C1N=CN2[C@@H]1O[C@H](COP(=O)([O-])OP(=O)([O-])OP(=O)([O-])[O-])[C@@H](O)[C@H]1O
- a [disordered-form [Fe-S] cluster scaffold protein] (MNXM147931; metacycM:D-form-FeS-Cluster-Scaffold-Proteins)
- an [Fe-S cluster biosynthesis chaperone]-ATP (MNXM148053; metacycM:FeS-Cluster-Chaperones-ATP)
- ADP (MNXM40333; chebi:456216), C10H12N5O10P2, charge -3, SMILES NC1=NC=NC2=C1N=CN2[C@@H]1O[C@H](COP(=O)([O-])OP(=O)([O-])[O-])[C@@H](O)[C@H]1O
EC numbers: 3.6.4

The same reaction in each source database:
- MetaCyc RXN-14391: a [chaperone-ADP]-[disordered-form scaffold protein] complex + ATP => an [Fe-S cluster biosynthesis chaperone]-ATP + a [disordered-form [Fe-S] cluster scaffold protein] + ADP
